ral guanine nucleotide dissociation stimulator-like 1
KEGG ortholog K17635
Symbol: RGL1, RGL

[Pathways]
* Ras signaling pathway (map04014)

[Genes in model organisms]
* Homo sapiens (human): RGL1
* Mus musculus (house mouse): Rgl1
* Drosophila melanogaster (fruit fly): Rgl
* Caenorhabditis elegans (nematode): rgl-1
* Rattus norvegicus (rat): Rgl1
* Danio rerio (zebrafish): rgl3a, rgl3b, rgl1

[Cross-references]
* GO: 0005085

[References]
* Ferro E and Trabalzini L. RalGDS family members couple Ras to Ral signalling and that's not all. Cell Signal 22:1804-10 (2010) doi:10.1016/j.cellsig.2010.05.010
* Sood R et al. The human RGL (RalGDS-like) gene: cloning, expression analysis and genomic organization. Biochim Biophys Acta 1491:285-8 (2000) doi:10.1016/s0167-4781(00)00031-2
